Arhgap26: innate immunity interactions
Curated in InnateDB. Organism: Mus musculus.

- Arhgap26 interacts with Cebpd (physical association; Arhgap26 dna). chromatin immunoprecipitation array, macrophage, bone marrow, PMID 19270711